MNXR202628: reaction in the MetaNetX namespace

Reaction: L-alanine + 5-(3,3'-dimethylguanidino)-2-oxopentanoate = pyruvate + N(omega),N('omega)-dimethyl-L-arginine
Mass and charge balanced.
Compounds:
- L-alanine (MNXM1105732; chebi:57972), C3H7NO2, charge 0, SMILES C[C@H]([NH3+])C(=O)[O-]
- 5-(3,3'-dimethylguanidino)-2-oxopentanoate (MNXM1379807; chebi:197310), C8H15N3O3, charge 0, SMILES CN/C(NCCCC(=O)C(=O)[O-])=[NH+]/C
- pyruvate (MNXM23; chebi:15361), C3H3O3, charge -1, SMILES CC(=O)C(=O)[O-]
- N(omega),N('omega)-dimethyl-L-arginine (MNXM63043; chebi:197308), C8H19N4O2, charge 1, SMILES CN/C(NCCC[C@H]([NH3+])C(=O)[O-])=[NH+]\C

The same reaction in each source database:
- Rhea 77307: N(omega),N('omega)-dimethyl-L-arginine + pyruvate = 5-(3,3'-dimethylguanidino)-2-oxopentanoate + L-alanine
